MYC2 regulon
Arabidopsis thaliana, ATRM (Arabidopsis Transcriptional Regulatory Map)

Regulator gene: AT1G32640, Basic helix-loop-helix (bHLH) DNA-binding family protein

Activated targets (12):
- LOX3 (AT1G17420), lipoxygenase 3: PMID 20140232, 15208388
- JAZ1 (AT1G19180), jasmonate-zim-domain protein 1: PMID 20140232
- CAB1 (AT1G29930), chlorophyll A/B binding protein 1: PMID 15923349
- RBCS1A (AT1G67090), ribulose bisphosphate carboxylase small chain 1A: PMID 15923349
- ADH1 (AT1G77120), alcohol dehydrogenase 1: PMID 17764576, 12509522
- TAT3 (AT2G24850), tyrosine aminotransferase 3: PMID 15208388
- SPA1 (AT2G46340), SPA (suppressor of phyA-105) protein family: PMID 20864543, 15173567
- JR1 (AT3G16470), Mannose-binding lectin superfamily protein: PMID 15231736
- LOX2 (AT3G45140), lipoxygenase 2: PMID 18657213
- VSP2 (AT5G24770), vegetative storage protein 2: PMID 18657213, 15208388
- VSP1 (AT5G24780), vegetative storage protein 1: PMID 19140948, 19342430
- RD22 (AT5G25610), BURP domain-containing protein: PMID 12509522, 18711121, 12679534, 9368419, 15548743, 15208388

Repressed targets (15):
- MYB51 (AT1G18570), myb domain protein 51: PMID 17616737, 20348432
- STZ (AT1G27730), salt tolerance zinc finger: PMID 17616737
- ERF11 (AT1G28370), ERF domain protein 11: PMID 17616737
- MYC2 (AT1G32640), Basic helix-loop-helix (bHLH) DNA-binding family protein: PMID 17616737
- AT1G33760, Integrase-type DNA-binding superfamily protein: PMID 17616737
- THI2.1 (AT1G72260), thionin 2.1: PMID 17215350
- PR1 (AT2G14610), pathogenesis-related protein 1: PMID 16838791
- PR4 (AT3G04720), pathogenesis-related 4: PMID 18657213
- ATHCHIB (AT3G12500), basic chitinase: PMID 15231736
- ERF4 (AT3G15210), ethylene responsive element binding factor 4: PMID 17616737
- ERF1 (AT3G23240), ethylene response factor 1: PMID 17616737
- ERF6 (AT4G17490), ethylene responsive element binding factor 6: PMID 17616737
- WRKY26 (AT5G07100), WRKY DNA-binding protein 26: PMID 17616737
- PDF1.2 (AT5G44420), plant defensin 1.2: PMID 17616737, 17215350, 19342430, 18042205, 21321051, 18657213
- ERF2 (AT5G47220), ethylene responsive element binding factor 2: PMID 17616737
